Biosynthesis of Glk-2 in Enterococcus faecalis ATCC 6055

Organism: Enterococcus faecalis ATCC 6055 (NCBI taxon 1169311)
Biosynthetic class: ribosomal, RiPP (RiPP type Glycocin; Modifications localized to "core" region shown above, native "core" sequence is unknown but predicted to be "STCSMYKALLPGHIAACAASAYFYGSSGCTAMRYVSEYIRKNC" based on the presence of a Gly-Gly motif.; peptidases WOU_03159; precursor peptide WOU_03157, core DKEIQTSLSNGGSTCSMYKALLPGHIAACAASAYFYGSSGCTAMRYVSEYIRKNC)
Locus: KB944852.1, positions 6202-10717. Evidence linking the locus to the compound: Heterologous expression [doi:10.1038/s41467-022-33890-w]
Annotation: completeness complete, quality medium, entry pending.

Compounds
- Glk-2: C264H413N69O91S6, 6197.7895 Da; class Glycopeptide; moieties two hexoses but location unknown; structure evidence: Mass spectrometry [doi:10.1038/s41467-022-33890-w]; MS/MS [doi:10.1038/s41467-022-33890-w]

Genes, in cluster order
- WOU_03157 (EOK06278.1): precursor
- WOU_03158 (EOK06279.1): hypothetical protein. predicted role: biosynthetic, additional; domains Glycos_transf_2
- WOU_03159 (EOK06280.1): protease. predicted role: transport; domains Peptidase_C39
- WOU_03160 (EOK06281.1): hypothetical protein
- WOU_03161 (EOK06282.1): hypothetical protein

References: doi:10.1038/s41467-022-33890-w